SLC9A3: pathway-derived functional interactions
Reactome functional interaction network. Organism: Homo sapiens.

SLC9A3 is acted on by [activation] EDN1, EDNRB, ROCK1, ROCK2.
SLC9A3 is acted on by [expression control] SP3.